# BAX
Type: protein
Organism: Homo sapiens
Identifier: Q07812
Protein name: Apoptosis regulator BAX

Targets:
1. BAX up-regulates Apoptosis (phenotype) (indirect). PMID 23567751
2. BAX up-regulates CYCS (indirect). PMID 18097445
3. BAX up-regulates DIABLO (indirect). PMID 21210296
4. BAX up-regulates the activity of BAX by binding. PMID 10629050
5. BAX up-regulates the activity of VDAC1 by binding. PMID 10365962
6. BAX down-regulates the activity of BCL2 by binding. PMID 8358790
7. BAX up-regulates CYCS by relocalization. PMID 10629050
8. BAX up-regulates DIABLO by relocalization. PMID 14585074
9. BAX up-regulates HTRA2 by relocalization. PMID 14585074